MIR4458HG (Homo sapiens): relations recorded in Comparative Toxicogenomics Database

MIR4458HG is affected by cisplatin [PMID 27392435].